Causal activity model. Organism: Mus musculus.

1. activity of Mcrip2 [mutant phenotype: PMID 34088848]
   is causally upstream of or within cold-induced thermogenesis [mutant phenotype: PMID 34088848]

2. activity of Mcrip2 [mutant phenotype: PMID 34088848]
   is causally upstream of or within step 3 (gene expression) [mutant phenotype: PMID 34088848]

3. gene expression
   occurs in: brown fat [PMID 34088848]

4. activity of Mcrip2 [mutant phenotype: PMID 34088848]
   is causally upstream of or within step 5 (response to cold) [mutant phenotype: PMID 34088848]

5. response to cold
   occurs in: brown fat [PMID 34088848]

6. activity of Mcrip2 [mutant phenotype: PMID 34088848]
   is causally upstream of or within step 7 (branched-chain amino acid metabolic process) [mutant phenotype: PMID 34088848]

7. branched-chain amino acid metabolic process
   occurs in: brown fat [PMID 34088848]

8. activity of Mcrip2 [direct assay: PMID 34088848]
   occurs in: striated muscle tissue [PMID 34088848]

9. activity of Mcrip2 [direct assay: PMID 34088848]
   occurs in: adipocyte [PMID 34088848]

10. activity of Mcrip2 [direct assay: PMID 34088848]
   occurs in: cytoplasmic stress granule [PMID 34088848]

11. activity of Mcrip2 [direct assay: PMID 34088848]
   occurs in: nucleus [PMID 34088848]

12. activity of Mcrip2 [direct assay: PMID 34088848]
   occurs in: cytosol [PMID 34088848]

13. activity of Mcrip2 [direct assay: PMID 34088848]
   occurs in: brown fat [PMID 34088848]

14. activity of Mcrip2 [mutant phenotype: PMID 34088848]
   is causally upstream of or within step 15 (fatty acid metabolic process) [mutant phenotype: PMID 34088848]

15. fatty acid metabolic process
   occurs in: brown fat [PMID 34088848]

16. RNA binding, enabled by Mcrip2 [direct assay: PMID 34088848]

17. protein-containing complex binding, enabled by Mcrip2 [direct assay: PMID 34088848]

Gene products: Mcrip2

Model: Mcrip2 mouse PMID:34088848